Organism: Homo sapiens
Source: CollecTRI2
Regulator class: other regulator or complex
Content: signed links from curated resources and from text mining of abstracts (ExTRI2); counts in brackets are statements of an increase or a decrease

Activated targets (1):
- MYH7 (myosin heavy chain 7): SIGNOR (2 up, 0 down); PMID 10212267

Regulator: LIF (LIF interleukin 6 family cytokine)
